1-Alkyl-2-acyl-glycerol (cpd36538) in ModelSEED biochemistry

formula C5H8O4R2, charge 0; SMILES *COC[C@H](CO)OC(*)=O

Synonyms: a 2-acyl-1-alkyl-sn-glycerol

MetaCyc 1-Alkyl-2-acyl-glycerol

Formed in:
- H2O + 1-Alkyl-2-acyl-glycerol-3-phosphate <=> Phosphate + 1-Alkyl-2-acyl-glycerol (rxn41803)
Consumed in:
- CDPcholine + 1-Alkyl-2-acyl-glycerol <=> CMP + H+ + Plasmanylcholine (rxn42673, EC 2.7.8.2)
- CDPethanolamine + 1-Alkyl-2-acyl-glycerol <=> CMP + H+ + 1-Alkyl-2-acyl-glycerol-P-Etn (rxn44250)